Pathway: tricarboxylic acid cycle
Organism: Delftia acidovorans (strain DSM 14801 / SPH-1)

Class: Carbohydrate metabolism

Sub-pathway: succinate from succinyl-CoA (ligase route)
Step 1 of 1: Succinate--CoA ligase [ADP-forming] subunit beta, gene sucC (Daci_0869), UniProt A9BQA5, EC 6.2.1.5
  succinyl-CoA + ADP + phosphate => succinate + ATP + CoA [RHEA:17661]
  succinyl-CoA + GDP + phosphate => GTP + succinate + CoA [RHEA:22120]
  Cofactors: Mg(2+)
  Function: Succinyl-CoA synthetase functions in the citric acid cycle (TCA), coupling the hydrolysis of succinyl-CoA to the synthesis of either ATP or GTP and thus represents the only step of substrate-level phosphorylation in the TCA. The beta subunit provides nucleotide specificity of the enzyme and binds the substrate succinate, while the binding sites for coenzyme A and phosphate are found in the alpha subunit.
  Evidence for the pathway: by sequence model
